Listeria monocytogenes 10403S: enzymatic reactions outside pathways, EC 2.7

Source: 10403s_RastCyc

Reactions:
- H+ + D-ribitol 5-phosphate + CTP <=> CDP-ribitol + diphosphate (EC 2.7.7.40; 2.7.7.40-RXN)
   enzyme: FIG172564: 2-C-methyl-D-erythritol 4-phosphate cytidylyltransferase( EC:2.7.7.40 ), encoded by LMRG_00548
- D-glycerate + ATP <=> H+ + 3-phospho-D-glycerate + ADP (EC 2.7.1.31; GLY3KIN-RXN)
   enzyme: Glycerate kinase (EC 2.7.1.31), encoded by LMRG_01866, LMRG_01960
- deoxyadenosine + ATP <=> H+ + dAMP + ADP (EC 2.7.1.76; DEOXYADENOSINE-KINASE-RXN)
   enzyme: FIG000938: Deoxyadenosine kinase (EC 2.7.1.76) / Deoxyguanosine kinase (EC 2.7.1.113), encoded by LMRG_02779
- ATP + a [protein]-L-histidine <=> ADP + a [protein]-N-phospho-L-histidine + H+ (EC 2.7.13.3; 2.7.13.3-RXN)
   enzyme: Sensor histidine kinase, encoded by yycG (LMRG_02583); located in plasma membrane (sensu Gram-positive Bacteria)
   enzyme: histidine kinase, encoded by liaS (LMRG_02121)
- phosphate + pyruvate + ATP <=> H+ + phosphoenolpyruvate + AMP + diphosphate (EC 2.7.9.1; PYRUVATEORTHOPHOSPHATE-DIKINASE-RXN)
   enzyme: Pyruvate,phosphate dikinase (EC 2.7.9.1), encoded by LMRG_01014
- H+ + carboxyphosphonoenolpyruvate <=> CO2 + phosphinopyruvate (EC 2.7.8.23; 2.7.8.23-RXN)
   enzyme: Probable carboxyvinyl-carboxyphosphonate phosphorylmutase (EC 2.7.8.23), encoded by LMRG_02326
- ATP + propanoate <=> ADP + propanoyl phosphate (EC 2.7.2.1; RXN-7958)
   enzyme: FIG067248: Acetate kinase (EC 2.7.2.1), encoded by LMRG_01386
   enzyme: Propionate kinase, propanediol utilization (EC 2.7.2.1), encoded by LMRG_00611
- L-arginine + ATP <=> H+ + N-phospho-L-arginine + ADP (EC 2.7.3.3; ARGININE-KINASE-RXN)
   enzyme: McsB, encoded by mcsB (LMRG_02675)
- carboxyphosphonoenolpyruvate <=> carboxyphosphinopyruvate (EC 2.7.8.23; RXN-10827)
   enzyme: Probable carboxyvinyl-carboxyphosphonate phosphorylmutase (EC 2.7.8.23), encoded by LMRG_02326
- a ribonucleoside diphosphate + ATP <=> a ribonucleoside triphosphate + ADP (EC 2.7.4.6; NUCLEOSIDE-DIP-KIN-RXN)
   enzyme: Nucleoside diphosphate kinase (EC 2.7.4.6), encoded by LMRG_01076
- ATP + a 1,2-diacyl-sn-glycerol <=> H+ + a 1,2-diacyl-sn-glycerol 3-phosphate + ADP (EC 2.7.1.107; DIACYLGLYKIN-RXN)
   enzyme: Diacylglycerol kinase (EC 2.7.1.107), encoded by LMRG_00916
- poly (glycerol phosphate) + CDP-glycerol <=> poly (glycerol phosphate) + CMP (EC 2.7.8.12; 2.7.8.12-RXN)
   enzyme: CDP-glycerol glycerophosphotransferase, encoded by LMRG_00547, LMRG_00539; located in plasma membrane (sensu Gram-positive Bacteria)
- H+ + α-D-glucose 1-phosphate + UTP <=> UDP-D-glucose + diphosphate (EC 2.7.7.9; GLUC1PURIDYLTRANS-RXN)
   enzyme: FIG000108: UTP--glucose-1-phosphate uridylyltransferase (EC 2.7.7.9), encoded by LMRG_00540
- H+ + carboxyphosphinopyruvate <=> phosphinopyruvate + CO2 (EC 2.7.8.23; RXN-10828)
   enzyme: Probable carboxyvinyl-carboxyphosphonate phosphorylmutase (EC 2.7.8.23), encoded by LMRG_02326
- ATP + dCMP <=> ADP + dCDP (EC 2.7.4.14; RXN-7913)
   enzyme: Cytidylate kinase (EC 2.7.4.14), encoded by LMRG_01086
- a UDP-N-acetylmuramoyl-pentapeptide + di-trans,octa-cis-undecaprenyl phosphate <=> a N-acetylmuramoyl-pentapeptide-diphosphoundecaprenol + uridine-5'-phosphate (EC 2.7.8.13; RXN-9671)
   enzyme: FIG000221: Phospho-N-acetylmuramoyl-pentapeptide-transferase (EC 2.7.8.13), encoded by LMRG_01186
- ATP + uridine-5'-phosphate <=> H+ + ADP + UDP (EC 2.7.4.14; UMPKI-RXN)
   enzyme: Uridylate kinase (EC 2.7.4.-), encoded by LMRG_00763
   enzyme: Cytidylate kinase (EC 2.7.4.14), encoded by LMRG_01086
- CTP + a 2,3,4-saturated L-phosphatidate + H+ => diphosphate + a CDP-2,3,4-saturated-diacylglycerol (EC 2.7.7.41; RXN0-5515)
   enzyme: FIG000097: Phosphatidate cytidylyltransferase (EC 2.7.7.41), encoded by LMRG_00766
- cellobiose + ATP <=> H+ + 6-phospho-β-D-glucosyl-(1,4)-D-glucose + ADP (EC 2.7.1.85; BETA-GLUCOSIDE-KINASE-RXN)
   enzyme: FIG010995: Sugar kinase and transcription regulator (EC 2.7.1.-), encoded by LMRG_02355
- deoxyguanosine + ATP <=> H+ + dGMP + ADP (EC 2.7.1.113; DEOXYGUANOSINE-KINASE-RXN)
   enzyme: FIG000938: Deoxyadenosine kinase (EC 2.7.1.76) / Deoxyguanosine kinase (EC 2.7.1.113), encoded by LMRG_02779
- an N-acyl-D-mannosamine + ATP <=> an N-acyl-α-D-mannosamine 6-phosphate + ADP + H+ (EC 2.7.1.60; N-ACYLMANNOSAMINE-KINASE-RXN)
   enzyme: FIG081563: N-acetylmannosamine kinase (EC 2.7.1.60), encoded by LMRG_01931, LMRG_01901
   enzyme: Sugar kinase and transcription regulator, encoded by LMRG_02461
- a deoxyribonucleoside triphosphate + DNAn <=> diphosphate + DNAn (EC 2.7.7.7; DNA-DIRECTED-DNA-POLYMERASE-RXN)
   enzyme: DNA polymerase I (EC 2.7.7.7), encoded by LMRG_01028, LMRG_01402
   enzyme: FIG131605: DNA polymerase III delta subunit (EC 2.7.7.7), encoded by LMRG_00934
   enzyme: FIG061138: DNA polymerase III delta prime subunit (EC 2.7.7.7), encoded by LMRG_02407
   enzyme: FIG000414: DNA polymerase III subunits gamma and tau (EC 2.7.7.7), encoded by LMRG_01993
   enzyme: FIG041038: DNA polymerase III alpha subunit (EC 2.7.7.7), encoded by LMRG_02943, LMRG_00770
   enzyme: FIG066425: DNA polymerase III beta subunit (EC 2.7.7.7), encoded by dnaN (LMRG_02430); located in cytosol
   enzyme: DNA polymerase X family, encoded by LMRG_00677
   enzyme: FIG023943: DNA polymerase IV (EC 2.7.7.7), encoded by LMRG_01122
- a nucleoside triphosphate + RNA <=> diphosphate + RNA (EC 2.7.7.6; DNA-DIRECTED-RNA-POLYMERASE-RXN)
   enzyme: DNA-directed RNA polymerase beta' subunit (EC 2.7.7.6), encoded by LMRG_02650
   enzyme: DNA-directed RNA polymerase delta subunit (EC 2.7.7.6), encoded by LMRG_02709
   enzyme: DNA-directed RNA polymerase alpha subunit (EC 2.7.7.6), encoded by LMRG_02150
   enzyme: DNA-directed RNA polymerase beta subunit (EC 2.7.7.6), encoded by LMRG_02651
   enzyme: DNA-directed RNA polymerase omega subunit (EC 2.7.7.6), encoded by LMRG_00973
- RNA + phosphate <=> RNA + a nucleoside diphosphate (EC 2.7.7.8; 2.7.7.8-RXN)
   enzyme: Polyribonucleotide nucleotidyltransferase (EC 2.7.7.8), encoded by LMRG_00781
- a tRNA + ATP <=> a tRNA + diphosphate (EC 2.7.7.25; TRNA-ADENYLYLTRANSFERASE-RXN)
   enzyme: FIG000289: tRNA nucleotidyltransferase (EC 2.7.7.21) (EC 2.7.7.25), encoded by LMRG_01052
- RNA + phosphate <=> RNA + a nucleoside diphosphate (EC 2.7.7.56; TRNA-NUCLEOTIDYLTRANSFERASE-RXN)
   enzyme: FIG135600: Ribonuclease PH (EC 2.7.7.56), encoded by LMRG_00684
- a tRNA precursor + 2 CTP + ATP <=> a tRNA containing a 3' CCA end + 3 diphosphate (EC 2.7.7.72; TRNA-CYTIDYLYLTRANSFERASE-RXN)
   enzyme: FIG000289: tRNA nucleotidyltransferase (EC 2.7.7.21) (EC 2.7.7.25), encoded by LMRG_01052
- a protein + ATP <=> a phosphoprotein + ADP (EC 2.7.11.1; PROTEIN-KINASE-RXN)
   enzyme: Serine protein kinase, encoded by rsbT (LMRG_02315)
   enzyme: Serine-protein kinase, encoded by rsbW (LMRG_02318)
   enzyme: FIG015836: Probable serine/threonine-protein kinase pknB (EC 2.7.11.1), encoded by LMRG_00301
   enzyme: protein kinase, encoded by LMRG_01765
- H+ + Apo-GcvH + ATP + (R)-lipoate <=> AMP + diphosphate + a [glycine-cleavage complex H protein] N6-lipoyl-L-lysine (EC 2.7.7.63; RXN0-1141)
   enzyme: Lipoate-protein ligase A, encoded by LMRG_00452, LMRG_02703, LMRG_02030
- D-fructose + a protein-Nπ-phospho-L-histidine <=> a [protein]-L-histidine + fructose-1-phosphate + H2O (EC 2.7.1.69; FRUCTOSEPHOSPHO-RXN)
   enzyme: PTS system, galactitol-specific IIB component (EC 2.7.1.69), encoded by LMRG_02211, LMRG_00188, LMRG_01248
   enzyme: FIG029916: PTS system, cellobiose-specific IIC component (EC 2.7.1.69), encoded by LMRG_00065, LMRG_01989, LMRG_02570, LMRG_01932, LMRG_02015, LMRG_02844, LMRG_02463, LMRG_02229
   enzyme: PTS system, glucitol/sorbitol-specific IIB component and second of two IIC components (EC 2.7.1.69), encoded by LMRG_00225
   enzyme: Predicted galactitol operon regulator (Transcriptional antiterminator), BglG family / PTS system, mannitol/fructose-specific IIA component (EC 2.7.1.69), encoded by LMRG_00182, LMRG_02213
   enzyme: PTS system, cellobiose-specific IIA component (EC 2.7.1.69), encoded by LMRG_01930, LMRG_02016
   enzyme: PTS system, D-allose-specific IIB component (EC 2.7.1.69) / PTS system, D-allose-specific IIC component (EC 2.7.1.69) / PTS system, D-allose-specific IIA component (EC 2.7.1.69), encoded by LMRG_00426
   enzyme: PTS system, cellobiose-specific IIB component (EC 2.7.1.69), encoded by LMRG_01933, LMRG_02569, LMRG_02014, LMRG_02551, LMRG_02228, LMRG_00066
   enzyme: FIG172595: PTS system, fructose-specific IIABC component (EC 2.7.1.69), encoded by LMRG_02803
   enzyme: PTS system, galactitol-specific IIC component (EC 2.7.1.69), encoded by LMRG_00189, LMRG_02210, LMRG_01247
   enzyme: PTS system, fructose-specific IIA component (EC 2.7.1.69), encoded by LMRG_00118, LMRG_00048, LMRG_00314
   enzyme: PTS system, mannose-specific IIB component (EC 2.7.1.69), encoded by LMRG_01150
   enzyme: PTS system, fructose-specific IIC component (EC 2.7.1.69), encoded by LMRG_00315
   enzyme: PTS system, trehalose-specific IIB component (EC 2.7.1.69) / PTS system, trehalose-specific IIC component (EC 2.7.1.69), encoded by LMRG_00704
   enzyme: PTS system, galactitol-specific IIA component (EC 2.7.1.69), encoded by LMRG_00184, LMRG_02212, LMRG_01249
   enzyme: PTS system, fructose-specific IIA component (EC 2.7.1.69) / PTS system, fructose-specific IIB component (EC 2.7.1.69) / PTS system, fructose-specific IIC component (EC 2.7.1.69), encoded by LMRG_01508
   enzyme: FIG007563: PTS system, beta-glucoside-specific IIB component (EC 2.7.1.69) / PTS system, beta-glucoside-specific IIC component (EC 2.7.1.69) / PTS system, beta-glucoside-specific IIA component (EC 2.7.1.69), encoded by LMRG_01923, LMRG_00496, LMRG_02456, LMRG_01910
   enzyme: PTS system, glucitol/sorbitol-specific IIC component (EC 2.7.1.69), encoded by LMRG_00226
   enzyme: Transcriptional antiterminator of lichenan operon, BglG family / PTS system, cellobiose-specific IIA component (EC 2.7.1.69), encoded by LMRG_02571
   enzyme: PTS system, beta-glucoside-specific IIA component (EC 2.7.1.69); PTS system, cellobiose-specific IIA component (EC 2.7.1.69), encoded by LMRG_02552, LMRG_02230
   enzyme: FIG008488: PTS system, fructose-specific IIABC component (EC 2.7.1.69), encoded by LMRG_01963
   enzyme: PTS system, mannitol-specific IIA component (EC 2.7.1.69), encoded by LMRG_01900
   enzyme: FIG004715: PTS system, glucitol/sorbitol-specific IIA component (EC 2.7.1.69), encoded by LMRG_00224
   enzyme: FIG010683: PTS system, fructose-specific IIBC component (EIIBC-Fru) (Fructose- permease IIBC component) (Phosphotransferase enzyme II, BC component) (EC 2.7.1.69), encoded by LMRG_00049
   enzyme: PTS system, fructose-specific IIB component (EC 2.7.1.69), encoded by LMRG_00316, LMRG_00119
   enzyme: FIG004887: PTS system, fructose-specific IIBC component (EC 2.7.1.69), encoded by LMRG_02805
   enzyme: PTS system, mannose-specific IIC component (EC 2.7.1.69), encoded by LMRG_01149
   enzyme: PTS system, mannitol-specific IIB component (EC 2.7.1.69) / PTS system, mannitol-specific IIC component (EC 2.7.1.69), encoded by LMRG_01898
   enzyme: PTS system, glucose-specific IIA component (EC 2.7.1.69), encoded by LMRG_02117
   enzyme: PTS system, mannose-specific IID component (EC 2.7.1.69), encoded by LMRG_01148
   enzyme: PTS system, mannose-specific IIA component (EC 2.7.1.69), encoded by LMRG_01145
   enzyme: FIG172581: PTS system, fructose-specific IIBC component (EC 2.7.1.69), encoded by LMRG_02804
- a protein-Nπ-phospho-L-histidine + lactose <=> a [protein]-L-histidine + lactose 6-phosphate (EC 2.7.1.69; LACTOSEPHOSPHO-RXN)
   enzyme: FIG007563: PTS system, beta-glucoside-specific IIB component (EC 2.7.1.69) / PTS system, beta-glucoside-specific IIC component (EC 2.7.1.69) / PTS system, beta-glucoside-specific IIA component (EC 2.7.1.69), encoded by LMRG_00496, LMRG_01910, LMRG_01923, LMRG_02456
   enzyme: FIG004715: PTS system, glucitol/sorbitol-specific IIA component (EC 2.7.1.69), encoded by LMRG_00224
   enzyme: PTS system, beta-glucoside-specific IIA component (EC 2.7.1.69); PTS system, cellobiose-specific IIA component (EC 2.7.1.69), encoded by LMRG_02230, LMRG_02552
   enzyme: FIG029916: PTS system, cellobiose-specific IIC component (EC 2.7.1.69), encoded by LMRG_01932, LMRG_00065, LMRG_02463, LMRG_02229, LMRG_02844, LMRG_02015, LMRG_02570, LMRG_01989
   enzyme: PTS system, galactitol-specific IIB component (EC 2.7.1.69), encoded by LMRG_00188, LMRG_01248, LMRG_02211
   enzyme: PTS system, mannose-specific IIA component (EC 2.7.1.69), encoded by LMRG_01145
   enzyme: Predicted galactitol operon regulator (Transcriptional antiterminator), BglG family / PTS system, mannitol/fructose-specific IIA component (EC 2.7.1.69), encoded by LMRG_00182, LMRG_02213
   enzyme: FIG172581: PTS system, fructose-specific IIBC component (EC 2.7.1.69), encoded by LMRG_02804
   enzyme: PTS system, galactitol-specific IIC component (EC 2.7.1.69), encoded by LMRG_00189, LMRG_01247, LMRG_02210
   enzyme: PTS system, cellobiose-specific IIB component (EC 2.7.1.69), encoded by LMRG_02569, LMRG_02228, LMRG_02551, LMRG_00066, LMRG_02014, LMRG_01933
   enzyme: PTS system, fructose-specific IIA component (EC 2.7.1.69) / PTS system, fructose-specific IIB component (EC 2.7.1.69) / PTS system, fructose-specific IIC component (EC 2.7.1.69), encoded by LMRG_01508
   enzyme: PTS system, cellobiose-specific IIA component (EC 2.7.1.69), encoded by LMRG_01930, LMRG_02016
   enzyme: PTS system, mannose-specific IIB component (EC 2.7.1.69), encoded by LMRG_01150
   enzyme: PTS system, fructose-specific IIC component (EC 2.7.1.69), encoded by LMRG_00315
   enzyme: PTS system, mannose-specific IIC component (EC 2.7.1.69), encoded by LMRG_01149
   enzyme: PTS system, fructose-specific IIA component (EC 2.7.1.69), encoded by LMRG_00314, LMRG_00118, LMRG_00048
   enzyme: FIG004887: PTS system, fructose-specific IIBC component (EC 2.7.1.69), encoded by LMRG_02805
   enzyme: PTS system, fructose-specific IIB component (EC 2.7.1.69), encoded by LMRG_00316, LMRG_00119
   enzyme: FIG008488: PTS system, fructose-specific IIABC component (EC 2.7.1.69), encoded by LMRG_01963
   enzyme: Transcriptional antiterminator of lichenan operon, BglG family / PTS system, cellobiose-specific IIA component (EC 2.7.1.69), encoded by LMRG_02571
   enzyme: PTS system, trehalose-specific IIB component (EC 2.7.1.69) / PTS system, trehalose-specific IIC component (EC 2.7.1.69), encoded by LMRG_00704
   enzyme: PTS system, galactitol-specific IIA component (EC 2.7.1.69), encoded by LMRG_02212, LMRG_01249, LMRG_00184
   enzyme: PTS system, glucitol/sorbitol-specific IIC component (EC 2.7.1.69), encoded by LMRG_00226
   enzyme: PTS system, mannitol-specific IIA component (EC 2.7.1.69), encoded by LMRG_01900
   enzyme: PTS system, mannose-specific IID component (EC 2.7.1.69), encoded by LMRG_01148
   enzyme: PTS system, mannitol-specific IIB component (EC 2.7.1.69) / PTS system, mannitol-specific IIC component (EC 2.7.1.69), encoded by LMRG_01898
   enzyme: PTS system, glucitol/sorbitol-specific IIB component and second of two IIC components (EC 2.7.1.69), encoded by LMRG_00225
   enzyme: PTS system, glucose-specific IIA component (EC 2.7.1.69), encoded by LMRG_02117
   enzyme: FIG010683: PTS system, fructose-specific IIBC component (EIIBC-Fru) (Fructose- permease IIBC component) (Phosphotransferase enzyme II, BC component) (EC 2.7.1.69), encoded by LMRG_00049
   enzyme: FIG172595: PTS system, fructose-specific IIABC component (EC 2.7.1.69), encoded by LMRG_02803
   enzyme: PTS system, D-allose-specific IIB component (EC 2.7.1.69) / PTS system, D-allose-specific IIC component (EC 2.7.1.69) / PTS system, D-allose-specific IIA component (EC 2.7.1.69), encoded by LMRG_00426
- phosphoenolpyruvate + a [protein]-L-histidine <=> pyruvate + a protein-Nπ-phospho-L-histidine (EC 2.7.3.9; 2.7.3.9-RXN)
   enzyme: FIG028694: Phosphoenolpyruvate-protein phosphotransferase of PTS system (EC 2.7.3.9), encoded by LMRG_02103
